cystathionine gamma-lyase CYS3 (cystathionine gamma-lyase, CYS3, UniProt P31373)

Organism: Saccharomyces cerevisiae S288C
EC: 4.4.1.1

Reactions catalysed
Selenomethionine + Water => methylselenol + Ammonia + 2-Ketobutyric acid
Se-Methylselenocysteine + Water => methylselenol + Ammonia + Pyruvic acid